SynGO synapse annotation of Rpl9
GO-CAM causal activity model. Organism: Mus musculus.
Rationale: 14/5/2018 Pim rule: NAS_CPLX_2 rationale: Polyribosomes are present in dendritic spines (PMID:12165474, electron microscopy). The ribosome is the central holoenzyme in the process of "translation (GO:0006412)". RL9 is a generally accepted constituent of the ribosome that together with other ribosomal subunits contributes to the intrinsic activity of the ribosomal complex.. No functions of RL9 are known independent from the ribosomal complex. Inference to term "translation (GO:0006412)" occurs_in "postsynapse (GO:0098794:)" is trivial. C_ref CC: PMID:12165474 (dendritic spine head) P_inf CC: SynGO ID #635 Complex membership: RL9 protein is a fixed member of the 60S ribosomal subunit complex. - Shown in crystal structure (PMID:28138070, Fig.1, name:ul6) - GO annotations to "structural constituent of ribosome (GO:0003735)" (ISO and IEA). Experimental description: Briefly adult mouse brains (2-16 months, 20 animals, 10 g wet weight) were homogenized ... p. 915

Annotated activities:
1. activity of Rpl9 [author statement without traceable support: PMID 16452087]
   part of: translation at postsynapse [PMID 16452087]

Gene products: Rpl9